RHEA:36291: methylxanthine N(3)-demethylase

Enzyme classification: EC 1.14.13.179, methylxanthine N(3)-demethylase
Equation: 3-methylxanthine + NADPH + O2 + H(+) = xanthine + formaldehyde + NADP(+) + H2O
Left side:
- 3-methylxanthine [3-methyl-7H-xanthine]: CHEBI:62208; formula C6H6N4O2, charge 0; SMILES Cn1c(=O)[nH]c(=O)c2[nH]cnc21
- NADPH [NADPH(4−)]: CHEBI:57783; formula C21H26N7O17P3, charge -4; SMILES NC(=O)C1=CN([C@@H]2O[C@H](COP(=O)([O-])OP(=O)([O-])OC[C@H]3O[C@@H](n4cnc5c(N)ncnc54)[C@H](OP(=O)([O-])[O-])[C@@H]3O)[C@@H](O)[C@H]2O)C=CC1
- O2 [dioxygen]: CHEBI:15379; formula O2, charge 0; SMILES O=O
- H(+) [hydron]: CHEBI:15378; formula H, charge 1; SMILES [H+]
Right side:
- xanthine [9H-xanthine]: CHEBI:17712; formula C5H4N4O2, charge 0; SMILES O=c1[nH]c(=O)c2nc[nH]c2[nH]1
- formaldehyde: CHEBI:16842; formula CH2O, charge 0; SMILES C=O
- NADP(+) [NADP(3−)]: CHEBI:58349; formula C21H25N7O17P3, charge -3; SMILES NC(=O)c1ccc[n+]([C@@H]2O[C@H](COP(=O)([O-])OP(=O)([O-])OC[C@H]3O[C@@H](n4cnc5c(N)ncnc54)[C@H](OP(=O)([O-])[O-])[C@@H]3O)[C@@H](O)[C@H]2O)c1
- H2O [water]: CHEBI:15377; formula H2O, charge 0; SMILES O
Reaction SMILES (left to right): CN1C(=O)NC(=O)C2=C1N=CN2.NC(=O)C1=CN([C@@H]2O[C@H](COP(=O)([O-])OP(=O)([O-])OC[C@H]3O[C@@H](N4C=NC5=C4N=CN=C5N)[C@H](OP(=O)([O-])[O-])[C@@H]3O)[C@@H](O)[C@H]2O)C=CC1.O=O.[H+]>>O=C1NC(=O)C2=C(NC=N2)N1.[H]C([H])=O.NC(=O)C1=CC=C[N+]([C@@H]2O[C@H](COP(=O)([O-])OP(=O)([O-])OC[C@H]3O[C@@H](N4C=NC5=C4N=CN=C5N)[C@H](OP(=O)([O-])[O-])[C@@H]3O)[C@@H](O)[C@H]2O)=C1.[H]O[H]
Status: approved, chemically balanced.
Cross-references: MetaCyc RXN-13109; KEGG R07968

Enzymes curated in Swiss-Prot (1 proteins, 1 organisms):
- Pseudomonas putida (Arthrobacter siderocapsulatus): ndmB, Methylxanthine N3-demethylase NdmB (H9N290; experimental; PMID:22328667)

Literature: PMID:22328667, PMID:20966097
